Type: protein
Organism: Homo sapiens

Targets:
1. [this protein] up-regulates M2_polarization (phenotype) (indirect). PMID 22378047
2. [this protein] down-regulates M1_polarization (phenotype) (indirect). PMID 22378047
3. [this protein] down-regulates the activity of H3C1 by demethylation at Lys28. PMID 24561908
4. [this protein] down-regulates the activity of Histone H3 (protein family) by demethylation. PMID 24561908
5. [this protein] increases the expression of IRF4 by transcriptional regulation. PMID 22025054

Regulator: KDM6B
Identifier: O15054
Protein name: Lysine-specific demethylase 6B